SH2D1A: innate immunity interactions
Curated in InnateDB. Organism: Homo sapiens.

- CD22 interacts with SH2D1A (physical association). pull down, B cell, B-lymphoblastoid cell line, PMID 19150402; peptide array, PMID 19150402
- CD5 interacts with SH2D1A (physical association). peptide array, PMID 19150402
- CD84 interacts with SH2D1A (physical association). peptide array, PMID 19150402; two hybrid, PMID 12163025; affinity chromatography technology, PMID 11477068; affinity chromatography technology, PMID 12928397; affinity chromatography technology, PMID 11389028; affinity chromatography technology, PMID 12115647
- Complex of 3 interactors (physical association). anti tag coimmunoprecipitation, PMID 16983070; peptide array, PMID 19150402; anti bait coimmunoprecipitation, natural killer cell, lymphoma cell line, PMID 15187115; affinity chromatography technology, PMID 11477068; affinity chromatography technology, PMID 15169881
- LY9 interacts with SH2D1A (physical association). peptide array, PMID 19150402; affinity chromatography technology, PMID 11477068; affinity chromatography technology, PMID 11389028
- SH2D1A interacts with CD247 (physical association). anti bait coimmunoprecipitation, T cell, T-lymphocyte cell line, PMID 22912825
- SH2D1A interacts with Cd22 (physical association). coimmunoprecipitation, B cell, B-cell lymphoma cell, PMID 19150402
- SH2D1A interacts with FCGR2B (physical association). peptide array, PMID 19150402
- SH2D1A interacts with Ggt1 (physical association). two hybrid, PMID 12163025
- SH2D1A interacts with SLAMF1 (physical association). peptide array, PMID 19150402; two hybrid, PMID 11389028; two hybrid, PMID 9774102; affinity chromatography technology, PMID 11477068; affinity chromatography technology, PMID 11806999
- SH2D1A interacts with SLAMF6 (physical association). peptide array, PMID 19150402; affinity chromatography technology, PMID 11489943
- SH2D1A interacts with SLAMF7 (physical association). peptide array, PMID 19150402
- SIGLEC5 interacts with SH2D1A (physical association). peptide array, PMID 19150402
- SIGLEC6 interacts with SH2D1A (physical association). peptide array, PMID 19150402
- SIGLEC7 interacts with SH2D1A (physical association). peptide array, PMID 19150402